# Cockayne Syndrome, Type I
Organism: Homo sapiens
Source: DisGeNet, disease

Members (3):
1. ERCC4, ERCC6, ERCC8